An enzyme

## Reaction
- (2E,6E)-farnesyl diphosphate + H2O = (+)-isoafricanol + diphosphate

## Reactions in KEGG
- trans,trans-Farnesyl diphosphate + H2O <=> (+)-Isoafricanol + Diphosphate (R11822)

## Substrates
- (2E,6E)-farnesyl diphosphate; H2O

## Products
- (+)-isoafricanol; diphosphate

The enzyme described above: (+)-isoafricanol synthase
EC 4.2.3.157
Class: Lyases > Carbon-oxygen lyases > Acting on phosphates
Systematic name: (2E,6E)-farnesyl-diphosphate diphosphate-lyase [cyclizing, (+)-isoafricanol-forming]

## Comment
- (+)-Isoafricanol is a sesquiterpene alcohol. Its synthesis has been shown to occur in the bacteria Streptomyces violaceusniger and Streptomyces malaysiensis.

## Orthologs
- (+)-isoafricanol synthase (K23043)

## History
- EC 4.2.3.157 created 2017

## References
- Riclea R et al. Identification of isoafricanol and its terpene cyclase in Streptomyces violaceusniger using CLSA-NMR. Chem Commun (Camb) 50:4228-30 (2014) PMID:24626486
- Rabe P et al. Isoafricanol synthase from Streptomyces malaysiensis. Org Biomol Chem 15:2353-2358 (2017) PMID:28247907
